Mir224 (MGI:MGI:3619129)
Organism: Mus musculus
Type: Gene Ontology causal activity model

Annotated activities:
- Mir224 acts causally upstream of or within cellular response to lipopolysaccharide [direct assay: PMID 21247879]
- Mir224 acts causally upstream of or within cellular response to leukemia inhibitory factor [expression pattern: PMID 20439489]
- Mir224 acts causally upstream of or within Wnt signaling pathway (occurs in skin) [direct assay: PMID 16682203]
- Mir224 acts causally upstream of or within cellular response to amino acid stimulus (occurs in liver) [direct assay: PMID 20548288]